Clonidine
Danio rerio, Comparative Toxicogenomics Database, MeSH D003000

Interactions in context:
- Clonidine binds to and affects the activity of GABRA1 protein (PMID 17496723)
